Biochemical pathways: part I (part 1 of 2)
Homo sapiens pathway, WikiPathways WP3604
Classified as: classic metabolic pathway

This is a representation of the "Biochemical Pathways Part I" map provided by Roche and edited by Gerhard Michal. It exclusively represents metabolites of mammalian pathways. This pathway might be used to get a first impression of changes in primary metabolic pathways in metabolomics datasets.

Interactions:
- 2'-Deoxyguanosine 5'-monophosphate leads to dGDP
- 2'-Deoxyguanosine 5'-monophosphate leads to Deoxyguanosine
- dGDP leads to dGTP
- Deoxyguanosine leads to Guanine
- Deoxyadenosine monophosphate leads to Deoxyadenosine
- Deoxyadenosine monophosphate leads to dADP
- Deoxyadenosine leads to Adenine
- dADP leads to dATP
- Adenosine monophosphate leads to Adenine
- Adenosine monophosphate leads to Adenosine
- Adenosine monophosphate leads to Adenosine 3',5'-diphosphate
- Adenosine leads to Adenine
- Adenosine 3',5'-diphosphate leads to Adenosine triphosphate
- Adenosine 3',5'-diphosphate leads to dADP
- L-Lyxonic acid leads to Erythroascorbic acid
- L-Histidine leads to Urocanic acid
- L-Histidine leads to Histamine
- Urocanic acid leads to 4-Imidazolone-5-propionic acid
- 4-Imidazolone-5-propionic acid leads to Formiminoglutamic acid
- 4-Imidazolone-5-propionic acid leads to Hydantoin-5-propionic acid
- Formiminoglutamic acid leads to L-Glutamic acid
- Hydantoin-5-propionic acid leads to Carglumic acid
- Histamine leads to 1-Methylhistamine
- L-Arabinose leads to L-Arabitol
- L-Arabitol leads to L-Xylulose
- L-Tryptophan leads to 5-Hydroxy-L-tryptophan
- L-Tryptophan leads to Indolepyruvic acid
- L-Tryptophan leads to Tryptamine
- L-Tryptophan leads to N'-Formylkynurenine
- 5-Hydroxy-L-tryptophan leads to Serotonin
- Serotonin leads to 5-Hydroxyindoleacetaldehyde
- 5-Hydroxyindoleacetaldehyde leads to 5-Hydroxyindoleacetic acid
- Indolepyruvic acid leads to Indoleacetaldehyde
- Indoleacetaldehyde leads to Indoleacetic acid
- Tryptamine leads to Indoleacetaldehyde
- N'-Formylkynurenine leads to L-Kynurenine
- L-Kynurenine leads to Kynurenic acid
- L-Kynurenine leads to 2-Aminobenzoic acid
- L-Kynurenine leads to L-3-Hydroxykynurenine
- L-3-Hydroxykynurenine leads to 3-Hydroxyanthranilic acid
- L-3-Hydroxykynurenine leads to Xanthurenic acid
- 3-Hydroxyanthranilic acid leads to 2-Amino-3-carboxymuconic acid semialdehyde
- 2-Amino-3-carboxymuconic acid semialdehyde leads to 2-Aminomuconic acid semialdehyde
- 2-Amino-3-carboxymuconic acid semialdehyde leads to Quinolinic acid
- 2-Aminomuconic acid semialdehyde leads to 2-Aminomuconic acid
- 2-Aminomuconic acid semialdehyde leads to Picolinic acid
- Chitobiose leads to N-Acetyl-D-glucosamine
- b-acetyl-glucosaminide leads to N-Acetyl-D-glucosamine
- 4-Hydroxyphenylpyruvic acid leads to L-Tyrosine
- 4-Hydroxyphenylpyruvic acid leads to Homogentisic acid
- L-Tyrosine leads to L-Dopa
- L-Tyrosine leads to Iodotyrosine
- L-Dopa leads to Dopaquinone
- L-Dopa leads to Dopamine
- Dopaquinone leads to Melanin
- Dopamine leads to Norepinephrine
- Norepinephrine leads to Vanillylmandelic acid
- Norepinephrine leads to Epinephrine
- Epinephrine leads to Vanillylmandelic acid
- Iodotyrosine leads to 3,5-Diiodo-L-tyrosine
- 3,5-Diiodo-L-tyrosine leads to Liothyronine
- 3,5-Diiodo-L-tyrosine leads to Thyroxine
- Homogentisic acid leads to Maleylacetoacetic acid
- Maleylacetoacetic acid leads to 4-Fumarylacetoacetic acid
- 4-Fumarylacetoacetic acid leads to Acetoacetic acid
- 4-Fumarylacetoacetic acid leads to Fumaric acid
- Oxoadipic acid leads to Aminoadipic acid
- Oxoadipic acid leads to Glutaryl-CoA
- Aminoadipic acid leads to Allysine
- Allysine leads to (S)-2,3,4,5-Tetrahydropiperidine-2-carboxylate
- Allysine leads to Saccharopine
- Glutaryl-CoA leads to Glutaconyl-CoA
- Glutaconyl-CoA leads to Crotonoyl-CoA
- Myo-inositol 1-phosphate leads to Myoinositol
- Myoinositol leads to D-Glucuronic acid
- D-Glucuronic acid leads to D-Glucurono-6,3-lactone
- D-Glucuronic acid leads to Gulonic acid
- D-Glucurono-6,3-lactone leads to Glucaric acid
- Gulonic acid leads to L-Gulonolactone
- Gulonic acid leads to 3-Dehydro-L-gulonate
- L-Gulonolactone leads to 2-dehydro-l-gulonolactone
- L-Gulonolactone leads to D-Glucurono-6,3-lactone
- 2-dehydro-l-gulonolactone leads to Ascorbic acid
- Ascorbic acid leads to Dehydroascorbic acid
- 3-Dehydro-L-gulonate leads to L-Xylulose
- Phenylpyruvic acid leads to L-Phenylalanine
- L-Phenylalanine leads to L-Tyrosine
- D-Xylulose leads to D-Xylitol
- D-Xylulose leads to Xylulose 5-phosphate
- D-Xylitol leads to L-Xylulose
- D-Xylitol leads to D-Xylose
- 1-Phosphatidyl-D-myo-inositol leads to Myoinositol
- L-Lysine leads to Saccharopine
- L-Lysine leads to N6-Acetyl-L-lysine
- L-Lysine leads to 5-Hydroxylysine
- N6-Acetyl-L-lysine leads to 2-Keto-6-acetamidocaproate
- 2-Keto-6-acetamidocaproate leads to 2-Keto-6-aminocaproate
- 2-Keto-6-aminocaproate leads to D-1-Piperideine-2-carboxylic acid
- D-1-Piperideine-2-carboxylic acid leads to L-Pipecolic acid
- L-Pipecolic acid leads to (S)-2,3,4,5-Tetrahydropiperidine-2-carboxylate
- 5-Hydroxylysine leads to Galactosylhydroxylysine
- Methionine sulfoxide leads to L-Methionine
- Glutaric acid leads to Glutaryl-CoA
- Glucosamine leads to N-Acetyl-D-glucosamine
- Glucosamine leads to Glucosamine 6-phosphate
- Glucosamine 6-phosphate leads to N-Acetyl-D-Glucosamine 6-Phosphate
- Glucosamine 6-phosphate leads to Fructose 6-phosphate
- N-Acetyl-D-Glucosamine 6-Phosphate leads to N-Acetyl-glucosamine 1-phosphate
- N-Acetyl-glucosamine 1-phosphate leads to Uridine diphosphate-N-acetylglucosamine
- Uridine diphosphate-N-acetylglucosamine leads to N-Acetyl-D-mannosamine
- Uridine diphosphate-N-acetylglucosamine leads to Uridine diphosphate-N-acetylgalactosamine
- N-Acetyl-D-mannosamine leads to N-Acetyl-D-mannosamine 6-phosphate
- N-Acetyl-D-mannosamine 6-phosphate leads to N-Acetylneuraminate 9-phosphate
- N-Acetylneuraminate 9-phosphate leads to Neuraminic acid
- Fructose 6-phosphate leads to Glucose 6-phosphate
- Fructose 6-phosphate leads to Mannose 6-phosphate
- Fructose 6-phosphate leads to D-Fructose 2,6-bisphosphate
- Fructose 6-phosphate leads to D-Fructose
- Glucose 6-phosphate leads to 6-Phosphonoglucono-D-lactone
- Glucose 6-phosphate leads to Glucose 1-phosphate
- Glucose 6-phosphate leads to D-Glucose
- 6-Phosphonoglucono-D-lactone leads to 6-Phosphogluconic acid
- 6-Phosphogluconic acid leads to D-Ribulose 5-phosphate
- D-Ribulose 5-phosphate leads to Xylulose 5-phosphate
- Glucose 1-phosphate leads to GDP-glucose
- Glucose 1-phosphate leads to Alpha-D-Glucose 1,6-bisphosphate
- Glucose 1-phosphate leads to Uridine diphosphate glucose
- Uridine diphosphate glucose leads to Uridine diphosphate glucuronic acid
- Uridine diphosphate glucose leads to Galactose 1-phosphate
- Uridine diphosphate glucose leads to Uridine diphosphategalactose
- Uridine diphosphate glucose leads to Amylose
- Uridine diphosphate glucuronic acid leads to D-Glucuronic acid 1-phosphate
- D-Glucuronic acid 1-phosphate leads to D-Glucuronic acid
- Galactose 1-phosphate leads to D-Galactose
- Galactose 1-phosphate leads to Uridine diphosphategalactose
- Uridine diphosphategalactose leads to Alpha-Lactose
- Alpha-Lactose leads to D-Galactose
- Amylose leads to Amylopectin
- Amylopectin leads to D-Maltose
- D-Maltose leads to D-Glucose
- D-Glucose leads to Gluconolactone
- D-Glucose leads to Sorbitol
- Gluconolactone leads to Gluconic acid
- Gluconic acid leads to 6-Phosphogluconic acid
- Mannose 6-phosphate leads to D-Mannose
- D-Fructose leads to Sorbitol
- L-Serine leads to N-acetyl-S-(3-oxo-3-carboxy-n-propyl)cysteine
- L-Serine leads to O-Acetylserine
- L-Serine leads to Pyruvic acid
- N-acetyl-S-(3-oxo-3-carboxy-n-propyl)cysteine leads to Homocysteine
- Homocysteine leads to S-Adenosylhomocysteine
- S-Adenosylhomocysteine leads to S-Adenosylmethionine
- S-Adenosylmethionine leads to L-Methionine
- Pyruvic acid leads to 3-Sulfinylpyruvic acid + Sulfite
- Sulfite leads to Sulfate
- Sulfate leads to Adenosine phosphosulfate
- Adenosine phosphosulfate leads to Phosphoadenosine phosphosulfate
- Phosphoadenosine phosphosulfate leads to Adenosine 3',5'-diphosphate
- D-Ribose leads to D-Ribose 5-phosphate
- D-Ribose 5-phosphate leads to Phosphoribosyl pyrophosphate
- D-Ribose 5-phosphate leads to D-Ribulose 5-phosphate
- Phosphoribosyl pyrophosphate leads to 5-Phosphoribosylamine
- 5-Phosphoribosylamine leads to Glycineamideribotide
- Glycineamideribotide leads to 5'-Phosphoribosyl-N-formylglycinamide
- 5'-Phosphoribosyl-N-formylglycinamide leads to 5'-phosphoribosyl-a-N-formylglycineamidine
- 5'-phosphoribosyl-a-N-formylglycineamidine leads to 5-Aminoimidazole ribonucleotide
- 5-Aminoimidazole ribonucleotide leads to 5-amino-1-(5-phospho-D-ribosyl)imidazole-4-carboxylate
- 5-amino-1-(5-phospho-D-ribosyl)imidazole-4-carboxylate leads to SAICAR
- SAICAR leads to AICAR
- AICAR leads to Phosphoribosyl formamidocarboxamide
- Phosphoribosyl formamidocarboxamide leads to Inosinic acid
- Inosinic acid leads to Xanthylic acid
- Inosinic acid leads to Inosine
- Xanthylic acid leads to Guanosine monophosphate
- Xanthylic acid leads to Xanthine
- Guanosine monophosphate leads to Guanosine diphosphate
- Guanosine monophosphate leads to Guanosine
- Guanosine monophosphate leads to Guanine
- Guanosine diphosphate leads to dGDP
- Guanosine diphosphate leads to Guanosine triphosphate
- Guanosine leads to Guanine
- Xanthine leads to Guanine
- Xanthine leads to Uric acid
- Uric acid leads to Allantoin
- Allantoin leads to Allantoic acid
- Inosine leads to Xanthosine
- Inosine leads to Hypoxanthine
- Xanthosine leads to Xanthine
- Hypoxanthine leads to Xanthine
- Hypoxanthine leads to Adenosine
- D-Ribulose leads to D-Ribulose 5-phosphate
- Sucrose leads to D-Fructose
- Sucrose leads to D-Glucose
- L-Cysteine leads to N-acetyl-S-(3-oxo-3-carboxy-n-propyl)cysteine
- L-Cysteine leads to O-Acetylserine
- L-Cysteine leads to 3-Mercaptopyruvic acid
- L-Cysteine leads to Pyruvic acid
- L-Cysteine leads to L-Cystine
- L-Cysteine leads to 3-Sulfinoalanine
- L-Cysteine leads to Cysteic acid
- 3-Mercaptopyruvic acid leads to Pyruvic acid
- L-Cystine leads to Thiocysteine + Pyruvic acid
- 3-Sulfinoalanine leads to 3-Sulfinylpyruvic acid
- 3-Sulfinoalanine leads to Hypotaurine
- 3-Sulfinoalanine leads to Cysteic acid
- Hypotaurine leads to Taurine
- Cysteic acid leads to Taurine
- L-Threonine leads to 2-Ketobutyric acid
- L-Threonine leads to Glycine
- L-Threonine leads to Acetaldehyde
- L-Threonine leads to L-2-Amino-3-oxobutanoic acid
- 2-Ketobutyric acid leads to N-acetyl-S-(3-oxo-3-carboxy-n-propyl)cysteine
- 2-Ketobutyric acid leads to 2-Hydroxybutyric acid
- 2-Ketobutyric acid leads to L-Homoserine
- L-2-Amino-3-oxobutanoic acid leads to Aminoacetone
- Aminoacetone leads to Pyruvaldehyde
- Pyruvaldehyde leads to S-Lactoylglutathione
- S-Lactoylglutathione leads to D-Lactic acid
- Malonic acid leads to Malonyl-CoA + Acetyl-CoA
- Malonyl-CoA leads to Acetyl-CoA
- Cellobiose leads to D-Glucose
- Acetyl-CoA leads to L-2-Amino-3-oxobutanoic acid
- L-Malic acid leads to Fumaric acid
- L-Malic acid leads to Oxalacetic acid
- Fumaric acid leads to Succinic acid
- Succinic acid leads to Succinic acid semialdehyde
- Succinic acid leads to Succinyl-CoA
- Succinic acid semialdehyde leads to Gamma-Aminobutyric acid
- Succinyl-CoA leads to R-Methylmalonyl-CoA
- Succinyl-CoA + Glycine leads to L-2-Amino-3-oxobutanoic acid
- Succinyl-CoA leads to Oxoglutaric acid
- R-Methylmalonyl-CoA leads to S-Methylmalonyl-CoA
- S-Methylmalonyl-CoA leads to Propionyl-CoA
- Propionyl-CoA leads to Propinol adenylate
- Propionyl-CoA leads to Acrylyl-CoA
- Propinol adenylate leads to Propionic acid
- Acrylyl-CoA leads to 3-Hydroxypropionyl-CoA
- 3-Hydroxypropionyl-CoA leads to Hydroxypropionic acid
- Hydroxypropionic acid leads to Malonic semialdehyde
- L-2-Amino-3-oxobutanoic acid leads to 5-Aminolevulinic acid
- 5-Aminolevulinic acid leads to Porphobilinogen
- Porphobilinogen leads to Hydroxymethylbilane
- Hydroxymethylbilane leads to Uroporphyrinogen I
- Hydroxymethylbilane leads to Uroporphyrinogen III
- Uroporphyrinogen I leads to Uroporphyrin I
- Uroporphyrinogen I leads to Coproporphyrinogen I
- Coproporphyrinogen I leads to Coproporphyrin I
- Uroporphyrinogen III leads to Coproporphyrinogen III
- Uroporphyrinogen III leads to Uroporphyrin III
- Coproporphyrinogen III leads to Coproporphyrin III
- Coproporphyrinogen III leads to Protoporphyrinogen IX
- Protoporphyrinogen IX leads to Protoporphyrin IX
- Protoporphyrin IX leads to Heme
- Oxoglutaric acid leads to Glyoxylic acid + L-Glutamic acid + Glycine
- Oxoglutaric acid leads to D-2-Hydroxyglutaric acid
- Oxoglutaric acid leads to Oxalosuccinic acid
- Glyoxylic acid leads to Oxalic acid
- Glyoxylic acid leads to Glycolic acid
- Oxalosuccinic acid leads to D-threo-Isocitric acid
- D-threo-Isocitric acid leads to cis-Aconitic acid
- Oxalacetic acid leads to L-Aspartic acid
- Oxalacetic acid leads to Citric acid + Acetyl-CoA
- L-Aspartic acid leads to L-Asparagine
- Citric acid leads to cis-Aconitic acid
- Sedoheptulose-1,7-biphosphate leads to D-Sedoheptulose 7-phosphate
- D-Sedoheptulose 7-phosphate leads to Xylulose 5-phosphate
- D-Sedoheptulose 7-phosphate leads to Fructose 6-phosphate
- Glycine leads to L-2-Amino-3-oxobutanoic acid
- Phosphoenolpyruvic acid leads to Pyruvic acid
- Phosphoenolpyruvic acid leads to 2-Phospho-D-glyceric acid
- Pyruvic acid leads to Acetyl-CoA
- 2-Phospho-D-glyceric acid leads to 3-Phosphoglyceric acid
- 3-Phosphoglyceric acid leads to Glyceric acid 1,3-biphosphate
- 3-Phosphoglyceric acid leads to Phosphohydroxypyruvic acid
- Glyceric acid 1,3-biphosphate leads to D-Glyceraldehyde 3-phosphate
- D-Glyceraldehyde 3-phosphate leads to D-Ribose 5-phosphate
- D-Glyceraldehyde 3-phosphate leads to Xylulose 5-phosphate
- D-Glyceraldehyde 3-phosphate leads to D-Erythrose 4-phosphate
- D-Glyceraldehyde 3-phosphate leads to Fructose 1,6-bisphosphate
- D-Glyceraldehyde 3-phosphate leads to Dihydroxyacetone phosphate
- D-Erythrose 4-phosphate leads to Dihydroxyacetone phosphate
- Dihydroxyacetone phosphate leads to Glycerol 3-phosphate
- Glycerol 3-phosphate leads to Glycerol
- Glycerol 3-phosphate leads to Glycerylphosphorylethanolamine
- Glycerol leads to Glyceraldehyde
- Glyceraldehyde leads to D-Glyceraldehyde 3-phosphate
- Fructose 1,6-bisphosphate leads to Fructose 6-phosphate
- Fructose 1,6-bisphosphate leads to Fructose 1-phosphate
- Fructose 1-phosphate leads to Dihydroxyacetone phosphate
- Fructose 1-phosphate leads to D-Fructose
- Phosphohydroxypyruvic acid leads to Phosphoserine
- Phosphoserine leads to L-Serine
- L-Lactic acid leads to Pyruvic acid
- L-Alanine leads to Pyruvic acid
- Hydroxypyruvic acid leads to Glyceric acid
- Glyceric acid leads to 2-Phospho-D-glyceric acid
- Cytidine monophosphate leads to CDP
- Cytidine monophosphate leads to Cytidine
- CDP leads to Cytidine triphosphate
- Cytidine leads to Cytosine
- Cytidine leads to Uridine
- Cytosine leads to Uracil
- Uracil leads to Dihydrouracil
- Dihydrouracil leads to Ureidopropionic acid
- Ureidopropionic acid leads to Beta-Alanine
- Uridine leads to Uracil
- Creatine leads to Phosphocreatine
- Creatine leads to Guanidoacetic acid
- Guanidoacetic acid leads to Phosphoguanidinoacetate
- dCMP leads to dCDP
- dCMP leads to Deoxycytidine
- dCMP leads to dUMP
- dCDP leads to dCTP
- dUMP + 5,10-Methylene-THF leads to 5-Thymidylic acid + Dihydrofolic acid
- 5-Thymidylic acid leads to Thymidine
- Thymidine leads to Thymine
- Thymine leads to Dihydrothymine
- Dihydrothymine leads to Ureidoisobutyric acid
- Ureidoisobutyric acid leads to (R)-b-aminoisobutyric acid
- L-Glutamic acid + Pyruvic acid leads to L-Alanine + Oxoglutaric acid
- L-Proline leads to 4-Hydroxy-L-proline
- L-Proline leads to 1-Pyrroline-5-carboxylic acid
- L-Proline leads to 1-Pyrroline-2-carboxylic acid
- 4-Hydroxy-L-proline leads to Pyrroline hydroxycarboxylic acid
- Pyrroline hydroxycarboxylic acid leads to 4-Hydroxy-L-glutamic acid
- Pyrroline hydroxycarboxylic acid leads to L-4-Hydroxyglutamate semialdehyde
- 4-Hydroxy-L-glutamic acid + Oxoglutaric acid leads to 4-Hydroxy-2-oxoglutaric acid + L-Glutamic acid
- 4-Hydroxy-2-oxoglutaric acid leads to Glyoxylic acid + Pyruvic acid
- 1-Pyrroline-5-carboxylic acid leads to L-Glutamic acid
- 1-Pyrroline-5-carboxylic acid leads to L-Glutamic-gamma-semialdehyde
- L-Glutamic acid leads to Oxoglutaric acid
- L-Glutamic acid leads to Gamma-Aminobutyric acid
- L-Glutamic acid leads to L-Glutamine
- L-Glutamic acid leads to Gamma-Glutamylcysteine (also taking part, side not shown in the drawing: L-Cysteine)
- L-Glutamic acid leads to L-Glutamic acid 5-phosphate
- Gamma-Glutamylcysteine leads to Glutathione (also taking part, side not shown in the drawing: Glycine)
- Glutathione leads to Oxidized glutathione
- L-Glutamic acid 5-phosphate leads to L-Glutamic-gamma-semialdehyde
- 1-Pyrroline-2-carboxylic acid leads to D-Proline
- 1-Pyrroline-2-carboxylic acid leads to 5-Amino-2-oxopentanoic acid
- dTDP leads to Thymidine 5'-triphosphate
- Ethanolamine leads to O-Phosphoethanolamine
- O-Phosphoethanolamine leads to CDP-Ethanolamine
- allo-4-hydroxy-d-proline leads to 1-Pyrroline-4-hydroxy-2-carboxylate
- 1-Pyrroline-4-hydroxy-2-carboxylate leads to 2-oxo-4-hydroxy-5-aminovaleric acid
- 1-Pyrroline-4-hydroxy-2-carboxylate leads to Pyrrole-2-carboxylic acid
- 5,10-Methylene-THF leads to 5,10-Methenyltetrahydrofolic acid
- 5,10-Methylene-THF leads to 5-Methyltetrahydrofolic acid
- 5,10-Methenyltetrahydrofolic acid leads to N5-Formyl-THF
- 5,10-Methenyltetrahydrofolic acid leads to N10-Formyl-THF
- 5,10-Methenyltetrahydrofolic acid leads to 5-Formiminotetrahydrofolic acid
- N10-Formyl-THF leads to Tetrahydrofolic acid
- Tetrahydrofolic acid leads to Dihydrofolic acid
- Tetrahydrofolic acid leads to 5-Formiminotetrahydrofolic acid
- Choline leads to Acetylcholine
- Choline leads to Phosphorylcholine
- Choline leads to Betaine aldehyde
- Phosphorylcholine leads to Citicoline
- Betaine aldehyde leads to Betaine
- Betaine leads to Dimethylglycine
- Dimethylglycine leads to Sarcosine
- Sarcosine leads to Glycine
- Glycine leads to L-Serine + Tetrahydrofolic acid + 5,10-Methylene-THF
- Glycine leads to Glyoxylic acid
- L-Aspartic acid + Carbamoylphosphate leads to Ureidosuccinic acid
- Ureidosuccinic acid leads to 4,5-Dihydroorotic acid
- 4,5-Dihydroorotic acid leads to Orotic acid
- Orotic acid leads to Orotidylic acid
- Orotidylic acid leads to Uridine 5'-monophosphate
- Uridine 5'-monophosphate leads to Uridine
- Uridine 5'-monophosphate leads to Uracil
- Uridine 5'-monophosphate leads to Uridine 5'-diphosphate
- Uridine 5'-diphosphate leads to Uridine triphosphate
- Uridine 5'-diphosphate leads to dUDP
- Uridine triphosphate leads to Cytidine triphosphate
- dUDP leads to Deoxyuridine triphosphate
- dUDP leads to dUMP
- Deoxyuridine triphosphate leads to dUMP
- L-Serine leads to 3-Dehydrosphinganine
- 3-Dehydrosphinganine leads to Sphinganine
- Sphinganine leads to Sphingosine
- Sphingosine leads to Galactosylsphingosine
- Palmityl-CoA leads to 3-Dehydrosphinganine
- L-Leucine leads to Ketoleucine
- Ketoleucine leads to Isovaleryl-CoA
- Isovaleryl-CoA leads to 3-Methylcrotonyl-CoA
- 3-Methylcrotonyl-CoA leads to 3-Methylglutaconyl-CoA
- 3-Methylcrotonyl-CoA leads to 3-Hydroxyisovaleryl-CoA
- 3-Methylglutaconyl-CoA leads to 3-Hydroxy-3-methylglutaryl-CoA
- 3-Hydroxy-3-methylglutaryl-CoA leads to Acetyl-CoA
- 3-Hydroxy-3-methylglutaryl-CoA leads to Mevalonic acid
- Mevalonic acid leads to Mevalonic acid-5P
- Mevalonic acid-5P leads to 5-Diphosphomevalonic acid
- 5-Diphosphomevalonic acid leads to Isopentenyl pyrophosphate
- Isopentenyl pyrophosphate leads to Geranyl-PP
- Geranyl-PP leads to Farnesyl pyrophosphate
- Farnesyl pyrophosphate leads to Squalene
- Squalene leads to (S)-2,3-Epoxysqualene
- (S)-2,3-Epoxysqualene leads to Lanosterin
- Lanosterin leads to 4,4-Dimethyl-5a-cholesta-8,24-dien-3-b-ol
- 4,4-Dimethyl-5a-cholesta-8,24-dien-3-b-ol leads to Zymosterol intermediate 2
- Zymosterol intermediate 2 leads to delta-7,24-Cholestadien-3b-ol
- delta-7,24-Cholestadien-3b-ol leads to Lathosterol
- delta-7,24-Cholestadien-3b-ol leads to Desmosterol
- Lathosterol leads to 7-Dehydrocholesterol
- 7-Dehydrocholesterol leads to Vitamin D3
- 7-Dehydrocholesterol leads to Cholesterol
- Vitamin D3 leads to Calcitriol
- Cholesterol leads to 22b-Hydroxycholesterol
- Cholesterol leads to 7a-Hydroxycholesterol
- 22b-Hydroxycholesterol leads to 17a,20a-Dihydroxycholesterol
- 22b-Hydroxycholesterol leads to 20a,22b-Dihydroxycholesterol
- 17a,20a-Dihydroxycholesterol leads to 17a-Hydroxypregnenolone + 2-methylheptanone
- 17a-Hydroxypregnenolone leads to 17-Hydroxyprogesterone
- 17a-Hydroxypregnenolone leads to Dehydroepiandrosterone
- 17-Hydroxyprogesterone leads to Cortexolone
- Cortexolone leads to Cortisol
- Cortisol leads to 11b,17a,21-Trihydroxy-5b-pregnane-3,20-dione
- Cortisol leads to Cortisone
- 11b,17a,21-Trihydroxy-5b-pregnane-3,20-dione leads to Tetrahydrocortisol
- Tetrahydrocortisol leads to Cortol
- Cortisone leads to 17a,21-Dihydroxy-5b-pregnane-3,11,20-trione
- 17a,21-Dihydroxy-5b-pregnane-3,11,20-trione leads to Tetrahydrocortisone
- Tetrahydrocortisone leads to Cortolone
- Dehydroepiandrosterone leads to Androstenedione
- Dehydroepiandrosterone leads to 5-androstenediol
- Dehydroepiandrosterone leads to 16a-hydroxydehydroepiandrosterone
- Dehydroepiandrosterone leads to Dehydroepiandrosterone sulfate
- Androstenedione leads to 19-Hydroxyandrost-4-ene-3,17-dione
- Androstenedione leads to Testosterone
- Androstenedione leads to Androstanedione
- Androstenedione leads to Etiocholanedione
- 19-Hydroxyandrost-4-ene-3,17-dione leads to Estrone
- Estrone leads to 2-Hydroxyestrone
- Estrone leads to 16a-Hydroxyestrone
- 2-Hydroxyestrone leads to 2-Methoxyestrone